Pathway of methionine synthesis
The effects of enhanced methionine synthesis on amino acid and anthocyanin content of potato tubers. Gábor Dancs, et al. BMC Plant Biol. 2008;8:65-65. PMC2438360, F1

Pathway of methionine synthesis. OPHS, O-phospho-homoserine; TS threonine synthase; CgS, cystathionine γ-synthase; CbL, cystathione β-lyase; MS, methionine synthase.
